7,8-dihydroxycalonectrin (cpd34534) in ModelSEED biochemistry

formula C19H26O8, charge 0, mass 382.41; SMILES CC(=O)OC[C@]12[C@H](O)[C@H](O)C(C)=C[C@H]1O[C@@H]1[C@H](OC(C)=O)C[C@@]2(C)C12CO2; InChIKey JSKXQQKSUOVSKS-SVFUTFETSA-N

MetaCyc CPD-18417

Formed in:
- 2 O2 + 2 Reduced flavin + calonectrin <=> 2 H2O + 2 H+ + 2 Flavin + 7,8-dihydroxycalonectrin (rxn48334)
Consumed in:
- 7,8-dihydroxycalonectrin <=> 2 H+ + 3,15-acetyl-deoxynivalenol (rxn46041)